One subsystem of Canto-Encalada2022-FBA of simultaneous degradation of ammonia and pollutants (BioModels BIOMD0000001061), a genome-scale metabolic model of Nitrosomonas europaea: 3 reactions and 4 genes.
The model assigns no subsystems; reactions are grouped by the KEGG pathway of their KEGG reaction, so a group may be only a fragment of its pathway.

1. Succinate-semialdehyde dehydrogenase (NAD), EC 1.2.1.16, 1.2.1.24
   H2O + NAD+ + Succinic semialdehyde -> 2 H+ + NADH + Succinate  (cytosol)
   Genes: ALW85_RS10410

2. Tyrosine transaminase, EC 2.6.1.1, 2.6.1.5, 2.6.1.57, 2.6.1.9
   2-Oxoglutarate + L-Tyrosine <-> 3-(4-Hydroxyphenyl)pyruvate + L-Glutamate  (cytosol)
   Genes: ALW85_RS04105 or ALW85_RS03390 or ALW85_RS01775

3. Succinate-semialdehyde dehydrogenase (NADP), EC 1.2.1.16, 1.2.1.79
   H2O + NADP+ + Succinic semialdehyde -> 2 H+ + NADPH + Succinate  (cytosol)
   Genes: ALW85_RS10410

Genes: ALW85_RS10410, ALW85_RS04105, ALW85_RS03390, ALW85_RS01775

Subsystem: Tyrosine metabolism